MNXR174902: oligopeptide-transporting ATPase

Reaction: H(+) [side 1] + ADP [side 1] + gramicidin S [side 1] + phosphate [side 1] = ATP [side 1] + gramicidin S [side 2] + H2O [side 1]
Mass and charge balanced. Transport between compartments.
Compounds:
- H(+) (MNXM1; mnx:PROTON), H, charge 1, SMILES [H+]
- ADP (MNXM40333; chebi:456216), C10H12N5O10P2, charge -3, SMILES NC1=NC=NC2=C1N=CN2[C@@H]1O[C@H](COP(=O)([O-])OP(=O)([O-])[O-])[C@@H](O)[C@H]1O
- gramicidin S (MNXM98438; chebi:5530), C60H92N12O10, charge 0, SMILES CC(C)C[C@@H]1NC(=O)[C@H](CCCN)NC(=O)[C@H](C(C)C)NC(=O)[C@@H]2CCCN2C(=O)[C@@H](CC2=CC=CC=C2)NC(=O)[C@H](CC(C)C)NC(=O)[C@H](CCCN)NC(=O)[C@H](C(C)C)NC(=O)[C@@H]2CCCN2C(=O)[C@@H](CC2=CC=CC=C2)NC1=O
- phosphate (MNXM9; chebi:43474), HO4P, charge -2, SMILES [H]OP(=O)([O-])[O-]
- ATP (MNXM3; chebi:30616), C10H12N5O13P3, charge -4, SMILES NC1=NC=NC2=C1N=CN2[C@@H]1O[C@H](COP(=O)([O-])OP(=O)([O-])OP(=O)([O-])[O-])[C@@H](O)[C@H]1O
- H2O (WATER; mnx:WATER), H2O, charge 0, SMILES [H]O[H]
EC numbers: 3.6.3.23 (Transferred entry: 7.4.2.6)

The same reaction in each source database:
- ModelSEED rxn18589 (oligopeptide-transporting ATPase; 3.6.3.23-RXN.ce.metaexp.CPD-10290_CPD-10290; ATP phosphohydrolase (oligopeptide-importing); oligopeptide permease): H2O [inside] + ATP [inside] + Gramicidin S [outside] = ADP [inside] + Phosphate [inside] + H+ [inside] + Gramicidin S [inside]
